HINFP (histone H4 transcription factor)
Homo sapiens, CollecTRI2

Regulator class: DNA-binding transcription factor
Content: signed links from curated resources and from text mining of abstracts (ExTRI2); counts in brackets are statements of an increase or a decrease

Activated targets (4):
- ATM (ATM serine/threonine kinase): ExTRI2; PMID 17974976
- CKS2 (CDC28 protein kinase regulatory subunit 2): ExTRI2; PMID 17974976
- PCSK9 (proprotein convertase subtilisin/kexin type 9): ExTRI2, NTNU Curated (4 up, 0 down); PMID 22288532, 36586297
- PRKDC (protein kinase, DNA-activated, catalytic subunit): ExTRI2; PMID 17974976

Repressed targets (2):
- RB1 (RB transcriptional corepressor 1): NTNU Curated; PMID 14752047
- MBD2 (methyl-CpG binding domain protein 2): TRRUST; PMID 11553631

Targets with no sign in the literature, given a positive sign by the database's default rules (2):
- THAP7 (THAP domain containing 7): ExTRI2; PMID 17577209
- TSC22D2 (TSC22 domain family member 2): ExTRI2; PMID 31125406
